Biosynthesis of Lanosterol in an organism that the file does not name
Subsystem of OptFlux repository model iMA871, a genome-scale metabolic model of an organism that the file does not name. It holds 11 reactions and 17 genes.

1. Farnesyl diphosphate synthetase (FPP synthetase), EC 2.5.1.10
   Geranyl diphosphate_C10H20O7P2 + Isopentenyl diphosphate_C5H12O7P2 -> trans,trans-Farnesyl diphosphate + Pyrophosphate_H4O7P2  (cytoplasm)
   Genes: g125382 or g134931

2. Squalene synthase, EC 2.5.1.21
   2 trans,trans-Farnesyl diphosphate + NADPH_C21H30N7O17P3 -> NADP(+)_C21H28N7O17P3 + Squalene_C30H50 + 2 Pyrophosphate_H4O7P2  (cytoplasm)
   Genes: g130900

3. 3-hydroxy-3-methylglutaryl-coenzyme A (HMG-CoA) reductase isozyme, EC 1.1.1.34
   (S)-3-Hydroxy-3-methylglutaryl-CoA_C27H44N7O20P3S + 2 NADPH_C21H30N7O17P3 <-> (R)-Mevalonate_C6H12O4 + 2 NADP(+)_C21H28N7O17P3 + Coenzyme A_C21H36N7O16P3S  (cytoplasm)
   Genes: ((g213343 or g209439) or g188317) or g44946

4. 3-hydroxy-3-methylglutaryl coenzyme A synthase, EC 2.3.3.10
   H2O_H2O + Acetoacetyl-CoA_C25H40N7O18P3S + Acetyl-CoA_C23H38N7O17P3S <-> (S)-3-Hydroxy-3-methylglutaryl-CoA_C27H44N7O20P3S + Coenzyme A_C21H36N7O16P3S  (cytoplasm)
   Genes: g55566 or g56215

5. Mevalonate kinase, EC 2.7.1.36
   (R)-Mevalonate_C6H12O4 + ATP_C10H16N5O13P3 -> ADP_C10H15N5O10P2 + (R)-5-Phosphomevalonate_C6H13O7P  (cytoplasm)
   Genes: g213169

6. Phosphomevalonate kinase, EC 2.7.4.2
   ATP_C10H16N5O13P3 + (R)-5-Phosphomevalonate_C6H13O7P -> ADP_C10H15N5O10P2 + (R)-5-Diphosphomevalonate_C6H14O10P2  (cytoplasm)
   Genes: g211137

7. Diphosphomevalonate decarboxylase, EC 4.1.1.33
   ATP_C10H16N5O13P3 + (R)-5-Diphosphomevalonate_C6H14O10P2 -> Orthophosphate_H3O4P + ADP_C10H15N5O10P2 + Isopentenyl diphosphate_C5H12O7P2 + CO2_CO2  (cytoplasm)
   Genes: g203692

8. Prenyltransferase, EC 2.5.1.1
   Dimethylallyl diphosphate_C5H12O7P2 + Isopentenyl diphosphate_C5H12O7P2 -> Geranyl diphosphate_C10H20O7P2 + Pyrophosphate_H4O7P2  (cytoplasm)
   Genes: g38877

9. Isopentenyl diphosphate:dimethylallyl diphosphate isomerase (IPP isomerase), EC 5.3.3.2
   Isopentenyl diphosphate_C5H12O7P2 <-> Dimethylallyl diphosphate_C5H12O7P2  (cytoplasm)
   Genes: g52621

10. Squalene monooxygenase, EC 1.14.99.7
   Oxygen_O2 + Squalene_C30H50 + NADPH_C21H30N7O17P3 -> H2O_H2O + NADP(+)_C21H28N7O17P3 + (S)-2,3-Epoxysqualene_C30H50O  (cytoplasm)
   Genes: g213441

11. 2,3-oxidosqualene-lanosterol cyclase, EC 5.4.99.7
   (S)-2,3-Epoxysqualene_C30H50O -> Lanosterol_C30H50O  (cytoplasm)
   Genes: g181224 or g189003